Pathway: dTTP biosynthesis
Organism: Buchnera aphidicola subsp. Acyrthosiphon pisum (strain 5A)

Class: Pyrimidine metabolism

Member: Thymidylate synthase, gene thyA (BUAP5A_433), UniProt B8D9L8, EC 2.1.1.45
  dUMP + (6R)-5,10-methylene-5,6,7,8-tetrahydrofolate = 7,8-dihydrofolate + dTMP [RHEA:12104]
  Location: Cytoplasm
  Evidence for the pathway: by sequence model
